Organism: Homo sapiens

Complexes listed under this subunit:
1. [this subunit] x2 [PDB; PDB:5nr4]
2. [this subunit], CLIP2 [KEGG-MEDICUS]
3. [this subunit], PHLDB2 [PDB; PDB:8whk]

Subunit: CLASP2